# Strontium chloride Sr 89 (USP)
KEGG drug D02006
Also called: Strontium (89Sr) chloride (JAN); Metastron (TN)

[Properties]
* Formula: SrCl2
* Exact mass: 158.8452
* Mol weight: 158.52

[Efficacy]
* Antineoplastic, Radioactive agent

[Classification]
* Anatomical Therapeutic Chemical (ATC) classification > V VARIOUS > V10 THERAPEUTIC RADIOPHARMACEUTICALS > V10B PAIN PALLIATION (BONE SEEKING AGENTS) > V10BX Various pain palliation radiopharmaceuticals > V10BX01 Strontium (89Sr) chloride
* New drug approvals in Japan [br08318.html] > Drugs with new active ingredients

[Comment]
* ATC code: V10BX01

[Cross-references]
* CAS: 38270-90-5
* PubChem: 7849068
